Pathway: fatty acid biosynthesis
Organism: Mycobacterium avium (strain 104)

Class: Lipid metabolism

Member: Mycobacterial beta-ketoacyl-[acyl-carrier-protein] synthase III, gene fabH (MAV_4612), UniProt A0QLF3, EC 2.3.1.301
  dodecanoyl-CoA + malonyl-[ACP] + H(+) => 3-oxotetradecanoyl-[ACP] + CO2 + CoA [RHEA:43640]
  Location: Cytoplasm
  Function: Catalyzes the condensation reaction of fatty acid synthesis by the addition to an acyl acceptor of two carbons from malonyl-ACP. Catalyzes the first condensation reaction which initiates fatty acid synthesis and may therefore play a role in governing the total rate of fatty acid production. Possesses both acetoacetyl-ACP synthase and acetyl transacylase activities. Its substrate specificity determines the biosynthesis of branched-chain and/or straight-chain of fatty acids.
  Evidence for the pathway: by sequence model
